Organism: Prochlorococcus marinus (strain MIT 9312)

Sub-pathway: GMP from XMP (L-Gln route)
Step 1 of 1: GMP synthase [glutamine-hydrolyzing], gene guaA (PMT9312_0037), UniProt Q31DE7, EC 6.3.5.2
  XMP + L-glutamine + ATP + H2O = GMP + L-glutamate + AMP + diphosphate + 2 H(+) [RHEA:11680]
  Evidence for the pathway: by sequence model

Pathway: GMP biosynthesis (purine metabolism) in Prochlorococcus marinus (strain MIT 9312).
